Charged-SEC-tRNAs (cpd26704) in ModelSEED biochemistry

formula C31H40N12O22P3RSe, charge -2; SMILES *OP(=O)([O-])OC[C@H]1O[C@@H](n2ccc(N)nc2=O)[C@H](O)[C@@H]1OP(=O)([O-])OC[C@H]1O[C@@H](n2ccc(N)nc2=O)[C@H](O)[C@@H]1OP(=O)([O-])OC[C@H]1O[C@@H](n2cnc3c(N)ncnc32)[C@H](OC(=O)[C@@H]([NH3+])C[SeH])[C@@H]1O

Synonyms: an L-selenocysteinyl-[tRNAsec]

MetaCyc Charged-SEC-tRNAs

Formed in:
- 2 H+ + Selenophosphate + L-seryl-SEC-tRNAs <=> Phosphate + Charged-SEC-tRNAs (rxn17739, EC 2.9.1.1)
- 2 H+ + Selenophosphate + O-phospho-L-seryl-tRNASecs <=> PPi + Charged-SEC-tRNAs (rxn20824, EC 2.9.1.2)
- H2O + H+ + Selenophosphate + O-phospho-L-seryl-tRNASecs <=> 2 Phosphate + Charged-SEC-tRNAs (rxn44103, EC 2.9.1.2)